A lipid-related gene of Homo sapiens (LIPID MAPS Proteome Database).

Summary: The protein encoded by this gene is highly similar to the protein encoded by the Saccharomyces cerevisiae SEC14 gene. The SEC14 protein is a phophatidylinositol transfer protein that is essential for biogenesis of Golgi-derived transport vesicles, and thus is required for the export of yeast secretory proteins from the Golgi complex. The specific function of this protein has not yet been determined. Alternative splicing results in multiple transcript variants. [provided by RefSeq, May 2009]
Similarity: Contains CRAL-TRIO domain.
GO function: transporter activity (IEA)
GO component: integral component of membrane (IEA); intracellular (IEA)
Domains: CRAL-TRIO domain; CRAL/TRIO, N-terminal domain; Cellular retinaldehyde binding/alpha-tocopherol transport; GOLD

This is SEC14L4, SEC14-like 4 (S. cerevisiae) (Homo sapiens).